Putrescine
KEGG compound C00134
Also called: 1,4-Butanediamine; 1,4-Diaminobutane; Tetramethylenediamine; Butane-1,4-diamine

Properties
* Formula: C4H12N2
* Exact mass: 88.1000
* Mol weight: 88.15

Reactions
* 2 Putrescine <=> sym-Homospermidine + Ammonia (R00018, EC 2.5.1.44)
* L-Ornithine <=> Putrescine + CO2 (R00670, EC 4.1.1.17)
* Putrescine + Oxygen + H2O <=> 4-Aminobutyraldehyde + Ammonia + Hydrogen peroxide (R01151, EC 1.4.3.10, 1.4.3.22)
* N-Carbamoylputrescine + H2O <=> Putrescine + CO2 + Ammonia (R01152, EC 3.5.1.53)
* S-Adenosyl-L-methionine + Putrescine <=> S-Adenosyl-L-homocysteine + N-Methylputrescine (R01153, EC 2.1.1.53)
* Acetyl-CoA + Putrescine <=> CoA + N-Acetylputrescine (R01154, EC 2.3.1.57)
* Putrescine + 2-Oxoglutarate <=> 4-Aminobutyraldehyde + L-Glutamate (R01155, EC 2.6.1.29, 2.6.1.82)
* N-Acetylputrescine + H2O <=> Acetate + Putrescine (R01156, EC 3.5.1.62)
* Agmatine + H2O <=> Putrescine + Urea (R01157, EC 3.5.3.11)
* Carbamoyl phosphate + Putrescine <=> Orthophosphate + N-Carbamoylputrescine (R01399, EC 2.1.3.6)
* Putrescine + Spermidine <=> sym-Homospermidine + 1,3-Diaminopropane (R01919, EC 2.5.1.44, 2.5.1.45)
* S-Adenosylmethioninamine + Putrescine <=> 5'-Methylthioadenosine + Spermidine (R01920, EC 2.5.1.16)
* Caffeoyl-CoA + Putrescine <=> CoA + N-Caffeoylputrescine (R01944, EC 2.3.1.138)
* ATP + L-Glutamate + Putrescine <=> ADP + Orthophosphate + gamma-L-Glutamylputrescine (R07414, EC 6.3.1.11)
* Putrescine + Pyruvate <=> 4-Aminobutyraldehyde + L-Alanine (R08714, EC 2.6.1.113, 2.6.1.-)
* N1-Acetylspermidine + Oxygen + H2O <=> Putrescine + 3-Acetamidopropanal + Hydrogen peroxide (R09074, EC 1.5.3.13, 1.5.3.17)
* Spermidine + Oxygen + H2O <=> Putrescine + 3-Aminopropanal + Hydrogen peroxide (R09077, EC 1.5.3.17)
* Putrescine + L-Aspartate 4-semialdehyde + NADPH + H+ <=> Carboxyspermidine + H2O + NADP+ (R09079, EC 1.5.1.43)
* p-Coumaroyl-CoA + Putrescine <=> CoA + p-Coumaroylputrescine (R09256, EC 2.3.1.-)
* Feruloyl-CoA + Putrescine <=> CoA + Feruloylputrescine (R09257, EC 2.3.1.-)
* D-Ornithine <=> Putrescine + CO2 (R12304, EC 4.1.1.116)
* Putrescine + NADPH + H+ + Oxygen <=> N-Hydroxyputrescine + NADP+ + H2O (R13286, EC 1.14.13.252)

Pathways
* Arginine and proline metabolism (map00330)
* D-Amino acid metabolism (map00470)
* Glutathione metabolism (map00480)
* Tropane, piperidine and pyridine alkaloid biosynthesis (map00960)
* Biosynthesis of various siderophores (map00975)
* Biosynthesis of plant secondary metabolites (map01060)
* Biosynthesis of alkaloids derived from ornithine, lysine and nicotinic acid (map01064)
* Metabolic pathways (map01100)
* Biosynthesis of secondary metabolites (map01110)
* ABC transporters (map02010)
* Efferocytosis (map04148)
* Protein digestion and absorption (map04974)

Modules
* Polyamine biosynthesis, arginine => agmatine => putrescine => spermidine (M00133)
* Polyamine biosynthesis, arginine => ornithine => putrescine (M00134)
* GABA biosynthesis, eukaryotes, putrescine => GABA (M00135)
* GABA biosynthesis, prokaryotes, putrescine => GABA (M00136)
* Putrebactin biosynthesis, putrescine => putrebactin (M01055)
* Alcaligin biosynthesis, putrescine => alcaligin (M01056)

Networks
* Glycine, serine and arginine metabolism (nt06033)
* Efferocytosis (nt06535)

Classification
* Compounds with biological roles > Peptides > Amines > Biogenic amines

Cross-references
* CAS: 110-60-1
* PubChem: 3434
* ChEBI: 17148
* KNApSAcK: C00001428
* PDB-CCD: 58I[PDBj] PUT[PDBj]
* J-GLOBAL: J1.979H
